# URI1 (URI1 prefoldin like chaperone)

Organism: Homo sapiens
Source: PhosphoSitePlus regulatory sites

Modified sites with a known effect (1):
- S372 phosphorylation: AKRKRKNsTGSGHSA | function: O-GlcNAc glycosylation; molecular association, regulation; phosphorylation | process: carcinogenesis, inhibited; cell growth, inhibited; apoptosis, induced; apoptosis, inhibited; signaling pathway regulation | protein binding: PPP1CC (disrupted) | note: increased S372 phosphorylation induces disruption of complexes  ; inhibits S6K1 and BAD phosphorylation, regulates S6K1/BAD signaling pathway; S372 phosphorylation inversely correlated with O-GlcNAcylation | PMID 17936702; 21397856; 27505673

Protein type: Transcription, coactivator/corepressor
UniProt: O94763
